isophorone diisocyanate
Homo sapiens, Comparative Toxicogenomics Database, MeSH C015301

Isophorone diisocyanate results in increased expression of mRNA:
- CXCL8 (PMID 29594315)

Isophorone diisocyanate results in decreased expression of mRNA:
- IL1B (PMID 29594315)

Interactions in context:
- [isophorone diisocyanate co-treated with lipopolysaccharide, E. coli O26-B6] results in decreased expression of CXCL8 mRNA (PMID 29594315)
- [isophorone diisocyanate co-treated with Ionomycin co-treated with Tetradecanoylphorbol Acetate] results in decreased expression of IL2 mRNA (PMID 29594315)
